# The Gluconate:H+ Symporter (GntP) Family (TC 2.A.8)

Transporter Classification Database family. Class 2: Electrochemical Potential-driven Transporters; subclass 2.A: Porters (uniporters, symporters, antiporters). Superfamily: IT Superfamily. 15 transport systems.

2.A.8.1.1  D-Gluconate:H+ symporter of 448 aas and 11 TMSs. It is encoded in an operon with gluconate kinase (Fujita et al. 1986).
  Example: GntP of Bacillus subtilis [Bacteria]
  Substrates: gluconate
  Protein: gntP (P12012) - Gluconate permease - Bacillus subtilis (strain 168) - 11 TMS - Cell membrane / Multi-pass membrane protein
  PMIDs: 3020045, 7584049, 9384377
  Pfam: PF02447

2.A.8.1.2  L-Idonate/D-Gluconate:H+ symporter, IdnT, GntW, YjgT, of 439 aas and 11 or 12 TMSs. Also called the GNT-II system (Bausch et al., 1998; Gómez et al. 2011).
  Example: IdnT (GntW; YjgT) of E. coli [Bacteria]
  Substrates: hydron, D-gluconate, L-idonate
  Protein: idnT (P39344) - Gnt-II system L-idonate transporter - Escherichia coli (strain K12) - 10 TMS - Cell inner membrane / Multi-pass membrane protein
  PMIDs: 7610040, 9278503, 16738553, 9658018, 15919996
  Pfam: PF02447

2.A.8.1.3  D-Fructuronate/D-gluconate:H+ symporter, GntP (Bates Utz et al., 2004)
  Example: GntP of E. coli (P0AC94) [Bacteria]
  Substrates: hydron, D-gluconate, D-fructofuranuronic acid
  Protein: gntP (P0AC94) - High-affinity gluconate transporter - Escherichia coli (strain K12) - 13 TMS - Cell inner membrane / Multi-pass membrane protein
  PMIDs: 8550444, 7610040, 9278503, 16738553, 15919996
  Pfam: PF02447

2.A.8.1.4  High affinity D-Gluconate:H+ symporter, GntT (GntM, UsgA, YhgC) of 438 aas and 11 or 12 TMSs (Porco et al., 1997). It is regulated at the transcriptional level by GntR and Crp (Peekhaus and Conway 1998).
  Example: GntT of E. coli (P39835) [Bacteria]
  Substrates: D-gluconate
  Protein: gntT (P39835) - High-affinity gluconate transporter - Escherichia coli (strain K12) - 11 TMS - Cell inner membrane / Multi-pass membrane protein
  PMIDs: 8987614, 9278503, 16397293, 16738553, 2845225, 7984428, 3040894, 9045817, 15919996
  Pfam: PF02447

2.A.8.1.5  The D-serine transporter, DsdX (KM=60µM) (may also transport D-threonine which inhibits D-serine uptake) (Anfora and Welch, 2006). Eliminating the dsdX gene renders the cell more sensitive to chloramphenicol (Duo et al. 2008).
  Example: DsdX of E. coli (P08555) [Bacteria]
  Substrates: serine
  Protein: dsdX (P08555) - D-serine transporter DsdX - Escherichia coli (strain K12) - 12 TMS - Cell inner membrane / Multi-pass membrane protein
  PMIDs: 7592420, 3275618, 9205837, 9278503, 16738553, 3029015, 1659648, 12218016, 15919996
  Pfam: PF02447

2.A.8.1.6  The putative D-glycerate transporter, GrtP. Regulated by glycerate-responsive regulator SdaR (Rodionov et al. 2011)
  Example: GrtP of Shewanella oneidensis (Q8EG39) [Bacteria]
  Substrates: D-glycerate
  Protein: Q8EG39 - GlyTaka GntP - Shewanella oneidensis - 11 TMS - Secreted
  PMIDs: 12368813
  Pfam: PF02447

2.A.8.1.7  Inner membrane uptake permease, YgbN, of 454 aas and 14 TMSs. Multi-ion irradiation caused the generation of a ygbN mutant (Song and Luo 2012).
  Example: YgbN of Escherichia coli [Bacteria]
  Protein: ygbN (Q46892) - Inner membrane permease YgbN - Escherichia coli (strain K12) - 14 TMS - Cell inner membrane / Multi-pass membrane protein
  PMIDs: 9278503, 16738553, 15919996
  Pfam: PF02447

2.A.8.1.8  Low-affinity (212 μM), gluconate-inducible, gluconate transporter (gluconate permease) (GntU/the Gnt-I system) (Tong et al. 1996). The gntU gene is in an operon with gntK, encoding a gluconate kinase (Tong et al. 1996). This system has been utilized for the production of pyruvate from gluconate (Yang et al. 2017).
  Example: GntU of Escherichia coli [Bacteria]
  Substrates: gluconate
  Protein: gntU (P0AC96) - Low-affinity gluconate transporter - Escherichia coli (strain K12) - 13 TMS - Cell inner membrane / Multi-pass membrane protein
  PMIDs: 8987614, 9135111, 9278503, 16397293, 16738553, 8655507, 15919996
  Pfam: PF02447

2.A.8.1.9  Uncharacterized transporter HI_0092
  Example: HI_0092 of Haemophilus influenzae [Bacteria]
  Protein: HI_0092 (Q57493) - Uncharacterized transporter HI_0092 - Haemophilus influenzae (strain ATCC 51907 / DSM 11121 / KW20 / Rd) - 12 TMS - Cell membrane / Multi-pass membrane protein
  PMIDs: 7542800
  Pfam: PF02447

2.A.8.1.10  D-glycerate transporter of 430 aas and 14 putative TMSs. The gene is next to and probably in the same operon with a gene encoding D-glycerate kinase.
  Example: D-glycerate transporter of Enterococcus faecium [Firmicutes]
  Substrates: D-glycerate
  Protein: L8A802 - D-glycerate transporter (Predicted) - Enterococcus faecium NRRL B-2354 - 14 TMS

2.A.8.1.11  Putative gluconate analog transporter of 449 aas and 11 TMSs, YjhF.
  Example: YjhF of E. coli
  Substrates: gluconate
  Protein: yjhF (P39357) - Uncharacterized permease YjhF - Escherichia coli (strain K12) - 11 TMS - Cell inner membrane / Multi-pass membrane protein

2.A.8.1.12  The putative histidine porter, YuiF. Regulated by Histidine repressor HisR (Ravcheev et al. 2011)
  Example: YuiF of Bacillus subtilis (O32105) [Proteobacteria, Firmicutes]
  Substrates: histidine
  Protein: yuiF (O32105) - Putative amino acid transporter YuiF - Bacillus subtilis (strain 168) - 12 TMS - Cell membrane / Multi-pass membrane protein
  PMIDs: 9384377
  Pfam: PF03553

2.A.8.1.13  A putative propionate/butyrate/hydroxybutyrate transporter
  Example: Putative propionate permease of Fusobacterium nucleatum (gi 19704150) [Bacteria]
  Substrates: propionate, butyrate, (S)-2-hydroxybutyric acid
  Protein: Q8RFA1 - Putative Propionate permease - Fusobacterium nucleatum (subsp. nucleatum) - 11 TMS - Membrane / Multi-pass membrane protein
  PMIDs: 11889109
  Pfam: PF03600

2.A.8.1.14  Putative D-beta-hydroxy butyrate permease, BhbP
  Example: BhbP of Bacillus cereus (Q81E21) [Bacteria]
  Substrates: (R)-3-hydroxybutyrate
  Protein: EJ379_RS11125 (Q81E21) - D-beta-hydroxybutyrate permease - Bacillus cereus (strain ATCC 14579 / DSM 31) - 11 TMS
  PMIDs: 12721630
  Pfam: PF03600

2.A.8.1.15  Gluconate porter of 463 aas and 13 TMSs, GntP (Letek et al. 2006; Porco et al. 2008).
  Example: GntP of Corynebacterium glutamicum (Brevibacterium saccharolyticum)
  Substrates: D-gluconate
  Protein: H7C6B2 - Gluconate permease - Corynebacterium glutamicum - 13 TMS